Relations of Homo sapiens ST6GALNAC4P1 in Comparative Toxicogenomics Database, through Pathway Commons

ST6GALNAC4P1 is affected by aristolochic acid A [PMID 33212167].